Olfr657 (MGI:MGI:3030491)
Organism: Mus musculus
Type: Gene Ontology causal activity model

Annotated activities:
- Or56b1 acts causally upstream of or within sensory perception of smell [sequence alignment: PMID 14611657]
- Or56b1 acts causally upstream of or within G protein-coupled receptor signaling pathway [sequence alignment: PMID 14611657]
- Or56b1 has olfactory receptor activity [sequence alignment: PMID 14611657]
Other statements:
- Or56b1 (located in membrane) [sequence alignment: PMID 14611657]